monobenzone
Homo sapiens, Comparative Toxicogenomics Database, MeSH C006429

Monobenzone results in increased activity of protein:
- NR1I2 (PMID 25455453)

Monobenzone affects the activity of protein:
- TP53 (PMID 35435491)

Interactions in context:
- [monobenzone results in increased activity of NR1I2 protein] which results in increased expression of CYP3A4 mRNA (PMID 25455453)
- monobenzone inhibits the reaction [SLC22A2 protein results in increased uptake of 4-(4-dimethylaminostyryl)-1-methylpyridinium] (PMID 21599003)
